Relations of Homo sapiens ROBO4 in Comparative Toxicogenomics Database, through Pathway Commons
This database curates links between chemicals and genes. Its gene-to-gene pairs are inferred by rule, often only because both genes are linked to the same chemical, so the cited papers may not show a direct effect.

ROBO4 has its expression controlled by TGFB1 [PMID 30165855].
ROBO4 has its state changed by AQP7 [PMID 11972053, 32406909]; AQP9 [PMID 11972053, 19341753, 32406909]; AS3MT [PMID 28537708, 32406909]; CTSL [PMID 23968587, 32406909]; CXCL8 [PMID 25435355, 28238931]; GSTO1 [PMID 16930657, 32406909]; HSPA1A [PMID 25435355, 31730894]; PNP [PMID 12928150, 19248796, 32406909]; SLCO1B1 [PMID 16479312, 32406909].
ROBO4 is affected by 17beta-estradiol [PMID 30165855]; 2,2',5,5'-tetrachlorobiphenyl [PMID 36804509]; Arsenic [PMID 25304211]; BKM120 [PMID 36139627]; CD437 [PMID 12958071]; N(alpha)-methyl-L-tryptophan [PMID 31054353]; aflatoxin B1 [PMID 27153756]; arsenite(3-) [PMID 32406909]; benzo[a]pyrene [PMID 21871943, 25435355, 27901495]; bisphenol F [PMID 31601247]; cadmium dichloride [PMID 26472689]; cobalt dichloride [PMID 19320972]; copper(II) sulfate [PMID 19549813]; fonofos [PMID 22847954]; formaldehyde [PMID 27664576, 27905399, 28937961]; fulvestrant [PMID 31601247]; malathion [PMID 37047231]; paracetamol [PMID 21420995]; parathion [PMID 22847954]; sotorasib [PMID 36139627]; terbufos [PMID 22847954]; trametinib [PMID 36139627]; triclosan [PMID 30510588]; valproic acid [PMID 29154799].
ROBO4 is in a complex with G3BP1.